DKK3
Organism: Homo sapiens
Protein name: Dickkopf-related protein 3

Receptors in cell-cell communication lists:
1. KREMEN1 (Kremen protein 1): listed by CellTalkDB, ConnectomeDB2025, LIANA consensus, NicheNet v2; inferred from the human pair; PMID 12527209, 20370576
2. CKAP4 (Cytoskeleton-associated protein 4): listed by ConnectomeDB2025; inferred from the human pair; PMID 39571512
3. KREMEN2 (Kremen protein 2): listed by ConnectomeDB2025; inferred from the human pair; PMID 20370576